Regulon: SO4705 regulon
Organism: Shewanella sp W3-18-1
Source: RegPrecise 3
Regulator type: Transcription factor
Regulation mode: repressor
Size: 2 genes in 2 operons
Method: comparative genomics reconstruction; positions are relative to the first gene's start codon
Regulator family: XRE
Regulator locus tag: Sputw3181_0087
Regulog: SO4705 - Shewanellaceae

Regulated operons:
Operon SO4706
  Site: TTGTAGTCAAAAAAAGACTAGACTACAA at -216 (score 7.3)
  SO4706 (Sputw3181_0086): Malate synthase-related protein
Operon SO4705
  Site: TTGTAGTCTAGTCTTTTTTTGACTACAA at -65 (score 7.3)
  SO4705 (Sputw3181_0087): transcriptional regulator, XRE family
